P2RX7: innate immunity interactions
Curated in InnateDB. Organism: Homo sapiens.

- PYCARD, CASP1, PANX1 and P2RX7 physically associate with NLRP2 (physical association). anti bait coimmunoprecipitation, astrocyte of the cerebral cortex, PMID 23625868